MNXR179647: XYLULOKIN-RXN

Reaction: L-xylulose 5-phosphate (MNXM1238) + H(+) (MNXM1) + ADP (MNXM40333) = alpha-D-xylulofuranose (MNXM1371293) + ATP (MNXM3)
Mass and charge balanced.
Compounds:
- L-xylulose 5-phosphate (MNXM1238; chebi:57829), C5H9O8P, charge -2, SMILES O=C(CO)[C@H](O)[C@@H](O)COP(=O)([O-])[O-]
- H(+) (MNXM1; mnx:PROTON), H, charge 1, SMILES [H+]
- ADP (MNXM40333; chebi:456216), C10H12N5O10P2, charge -3, SMILES NC1=NC=NC2=C1N=CN2[C@@H]1O[C@H](COP(=O)([O-])OP(=O)([O-])[O-])[C@@H](O)[C@H]1O
- alpha-D-xylulofuranose (MNXM1371293; chebi:188998), C5H10O5, charge 0, SMILES OC[C@]1(O)OC[C@@H](O)[C@@H]1O
- ATP (MNXM3; chebi:30616), C10H12N5O13P3, charge -4, SMILES NC1=NC=NC2=C1N=CN2[C@@H]1O[C@H](COP(=O)([O-])OP(=O)([O-])OP(=O)([O-])[O-])[C@@H](O)[C@H]1O

The same reaction in each source database:
- ModelSEED rxn31107 (XYLULOKIN-RXN; reac_1401): ATP + D-Lyxulose = ADP + H+ + L-Xylulose 5-phosphate
